Reaction: 14 H+ + 14 NADPH + Acetyl-CoA + 7 Malonyl-CoA <-> 14 NADP+ + 8 Coenzyme A + 7 CO2 + Palmitate (SABIO-RK)

Columba sp.: fatty-acid synthase (EC 2.3.1.85).
  - Malonyl-CoA + Acetyl-CoA + NADPH + H+ => Palmitate + Coenzyme A + CO2 + NADP+; rate law Ping Pong Bi Bi; pH 7, 25 °C; concentration(unknown compound) 0.002 mg/ml, concentration(Acetyl-CoA) 1.5e-05 M, concentration(Malonyl-CoA) 1e-05 to 3e-05 M, Km(Malonyl-CoA) 3e-05 ± 2e-06 M, concentration(NADPH) 5e-06 to 1.5e-05 M, Km(NADPH) 1.32e-05 ± 9e-07 M
  - NADPH + H+ + Malonyl-CoA + Acetyl-CoA => CO2 + NADP+ + Palmitate + Coenzyme A; rate law Competitive inhibition; pH 7, 25 °C; concentration(NADPH) 3e-05 M, concentration(Acetyl-CoA) 3e-06 M, concentration(Coenzyme A) 0 to 1e-05 M, concentration(unknown compound) 0.002 mg/ml, Ki(Coenzyme A) 4.5e-06 ± 4e-07 M, concentration(Malonyl-CoA) 4e-06 to 8e-06 M
  - Acetyl-CoA + NADPH + H+ + Malonyl-CoA => NADP+ + Coenzyme A + Palmitate + CO2; rate law Uncompetitive inhibition; pH 7, 25 °C; concentration(Malonyl-CoA) 3e-05 M, Ki(Coenzyme A) 3e-05 ± 2e-06 M, concentration(NADPH) 5e-06 to 1.5e-05 M, concentration(unknown compound) 0.002 mg/ml, concentration(Acetyl-CoA) 1e-05 M, concentration(Coenzyme A) 0 to 3e-05 M
  - NADPH + H+ + Acetyl-CoA + Malonyl-CoA => Coenzyme A + Palmitate + CO2 + NADP+; rate law Uncompetitive inhibition; pH 7, 25 °C; concentration(Malonyl-CoA) 1e-05 M, concentration(Acetyl-CoA) 4e-08 to 2e-06 M, concentration(NADPH) 3e-05 M, Ki(NADP+) 4.2e-05 ± 3e-06 M, concentration(unknown compound) 0.002 mg/ml, concentration(NADP+) 0 to 4e-05 M
Columba sp.: fatty-acid synthase (EC 2.3.1.85). Source: Fatty Acid Synthetase (PMID 235526).
  - Malonyl-CoA + NADPH + Acetyl-CoA + H+ => Palmitate + CO2 + NADP+ + Coenzyme A; tissue liver; rate law Ping Pong Bi Bi; pH 7, 25 °C; Km(NADPH) 9.1e-06 ± 8e-07 M, concentration(Acetyl-CoA) 2e-06 to 4e-06 M, concentration(unknown compound) 0.002 mg/ml, Km(Acetyl-CoA) 1.4e-06 ± 2e-07 M, concentration(NADPH) 4e-06 to 1e-05 M, concentration(Malonyl-CoA) 1e-05 M
  - NADPH + Acetyl-CoA + H+ + Malonyl-CoA => CO2 + Coenzyme A + NADP+ + Palmitate; tissue liver; rate law Competitive inhibition; pH 7, 25 °C; concentration(Acetyl-CoA) 1e-05 M, concentration(unknown compound) 0.002 mg/ml, concentration(NADP+) 0 to 1e-05 M, Ki(NADP+) 6.5e-06 ± 5e-07 M, concentration(NADPH) 5e-06 to 1.5e-05 M, concentration(Malonyl-CoA) 3e-05 M
  - Acetyl-CoA + Malonyl-CoA + NADPH + H+ => CO2 + Coenzyme A + Palmitate + NADP+; tissue liver; rate law Competitive inhibition; pH 7, 25 °C; concentration(NADPH) 3e-05 M, concentration(unknown compound) 0.001 mg/ml, concentration(Coenzyme A) 0 to 1e-05 M, concentration(Acetyl-CoA) 4e-08 to 2e-06 M, Ki(Coenzyme A) 1.8e-06 ± 8e-07 M, concentration(Malonyl-CoA) 1e-05 M
  - H+ + Malonyl-CoA + NADPH + Acetyl-CoA => Palmitate + CO2 + Coenzyme A + NADP+; tissue liver; rate law Uncompetitive inhibition; pH 7, 25 °C; concentration(unknown compound) 0.002 mg/ml, concentration(NADP+) 0 to 4e-05 M, concentration(Acetyl-CoA) 3e-06 M, Ki(NADP+) 3.9e-05 ± 4e-06 M, concentration(Malonyl-CoA) 4e-06 to 8e-06 M, concentration(NADPH) 3e-05 M
Rattus norvegicus: fatty-acid synthase (EC 2.3.1.85).
  - Acetyl-CoA + H+ + NADPH + Malonyl-CoA => Palmitate + Coenzyme A + CO2 + NADP+; rate law Michaelis-Menten; pH 6.8, 38 °C; concentration(Acetyl-CoA) 0 to 2.1e-05 M, concentration(Malonyl-CoA) 3.9e-05 M, concentration(unknown compound) 0.003 to 0.004 mg/ml, Km(Acetyl-CoA) 4.4e-06 M, concentration(NADPH) 0.0003 M, Vmax 1.283e-06 mol s^-1 g^-1